DOCK7 (dedicator of cytokinesis 7)
Homo sapiens, PhosphoSitePlus regulatory sites

Protein type: GEF; GEF, misc.
UniProt: Q96N67

Modified sites with a known effect (1):
- Y1257 phosphorylation: METVPQLyDFTETHN | function: molecular association, regulation; activity, inhibited | process: carcinogenesis, inhibited; cell motility, altered; cell motility, inhibited | protein binding: BIN3 (induced) | PMID 18426980; 27018747; 35915159
